1-hexadecanoyl-2-(9Z-octadecenoyl)-sn-glycero-3-phosphoethanolamine + H2O = 2-(9Z-octadecenoyl)-sn-glycero-3-phosphoethanolamine + hexadecanoate + H(+)
Rhea reaction RHEA:45132

Left side:
- 1-hexadecanoyl-2-(9Z-octadecenoyl)-sn-glycero-3-phosphoethanolamine [1-hexadecanoyl-2-(9Z-octadecenoyl)-sn-glycero-3-phosphoethanolamine zwitterion]: CHEBI:73007; formula C39H76NO8P, charge 0; SMILES CCCCCCCC/C=C\CCCCCCCC(=O)O[C@H](COC(=O)CCCCCCCCCCCCCCC)COP(=O)([O-])OCC[NH3+]
- H2O [water]: CHEBI:15377; formula H2O, charge 0; SMILES O
Right side:
- 2-(9Z-octadecenoyl)-sn-glycero-3-phosphoethanolamine [2-oleoyl-sn-glycero-3-phosphoethanolamine zwitterion]: CHEBI:76088; formula C23H46NO7P, charge 0; SMILES CCCCCCCC/C=C\CCCCCCCC(=O)O[C@H](CO)COP(=O)([O-])OCC[NH3+]
- hexadecanoate: CHEBI:7896; formula C16H31O2, charge -1; SMILES CCCCCCCCCCCCCCCC(=O)[O-]
- H(+) [hydron]: CHEBI:15378; formula H, charge 1; SMILES [H+]
Reaction SMILES (left to right): [H][C@@](COC(=O)CCCCCCCCCCCCCCC)(COP(=O)([O-])OCC[NH3+])OC(=O)CCCCCCC/C=C\CCCCCCCC.[H]O[H]>>CCCCCCCC/C=C\CCCCCCCC(=O)O[C@H](CO)COP(=O)([O-])OCC[NH3+].CCCCCCCCCCCCCCCC(=O)[O-].[H+]
Status: approved, chemically balanced.

Enzymes curated in Swiss-Prot (2 proteins, 2 organisms):
- Homo sapiens (Human): DDHD2, Triacylglycerol hydrolase DDHD2 (O94830; physiological direction left-to-right; experimental; PMID:11788596)
- Mus musculus (Mouse): Ddhd2, Triacylglycerol hydrolase DDHD2 (Q80Y98; physiological direction left-to-right; by similarity)

Literature: PMID:11788596
